Reaction: UDP (MNXM1102128) + H(+) (MNXM1) + soyasaponin I (MNXM735023) = UDP-beta-L-rhamnose (MNXM1104675) + Soyasaponin III (MNXM1371480)
Mass and charge balanced.

The same reaction in each source database:
- ModelSEED: UDP-L-rhamnose + Soyasaponin III = UDP + Soyasaponin I

Names: UDP-rhamnose:soyasaponin III rhamnosyltransferase; GmSGT3 (gene name); R09754; UGT91H4; soyasaponin III rhamnosyltransferase
EC numbers: 2.4.1.273 (soyasaponin III rhamnosyltransferase)
Source identifiers: ModelSEED rxn16600
MetaNetX MNXR196668
